Organism: Novosphingobium aromaticivorans (strain ATCC 700278 / DSM 12444 / CCUG 56034 / CIP 105152 / NBRC 16084 / F199)

Sub-pathway: AMP from IMP
Step 1 of 2: Adenylosuccinate synthetase, gene purA (Saro_2683), UniProt Q2G4V4, EC 6.3.4.4
  IMP + L-aspartate + GTP = N(6)-(1,2-dicarboxyethyl)-AMP + GDP + phosphate + 2 H(+) [RHEA:15753]
  Cofactors: Mg(2+)
  Location: Cytoplasm
  Evidence for the pathway: by sequence model

Pathway: AMP biosynthesis via de novo pathway (purine metabolism) in Novosphingobium aromaticivorans (strain ATCC 700278 / DSM 12444 / CCUG 56034 / CIP 105152 / NBRC 16084 / F199).
